5beta-Dihydrotestosterone (cpd03139) in ModelSEED biochemistry

formula C19H30O2, charge 0, mass 290.0; SMILES C[C@]12CCC(=O)C[C@H]1CC[C@@H]1[C@@H]2CC[C@]2(C)[C@@H](O)CC[C@@H]12; InChIKey NVKAWKQGWWIWPM-MISPCMORSA-N

Synonyms: (5beta,17beta)-17-hydroxyandrostan-3-one; (5beta,8alpha,17beta)-17-hydroxyandrostan-3-one; 17beta-hydroxy-5betaandrostan-3-one; 17beta-hydroxyetiocholan-3-one; 5-beta-DHT; 5-beta-dihydrotestosterone; 5beta,17beta-hydroxyandrostan-3-one; 5beta-androstan-17beta-ol-3-one

KEGG C05293; MetaCyc CPD-23960; ChEBI 2150

Consumed in:
- 5beta-Dihydrotestosterone + A <=> Testosterone + AH2 (rxn06175, EC 1.3.99.6)
- NADP + 5beta-Dihydrotestosterone <=> NADPH + H+ + Testosterone (rxn14291, EC 1.3.1.3)
- NADPH + H+ + 5beta-Dihydrotestosterone <=> NADP + 5beta-androstane-3beta,17beta-diol (rxn56645)
- NADPH + H+ + 5beta-Dihydrotestosterone <=> NADP + 5beta-androstane-3alpha,17beta-diol (rxn56648)